Crx (MGI:MGI:1194883)
Organism: Mus musculus
Type: Gene Ontology causal activity model

Annotated activities:
- Crx has DNA-binding transcription factor activity [direct assay: PMID 15689355]
- Crx has RNA polymerase II transcription regulatory region sequence-specific DNA binding [direct assay: PMID 20026326]
- Crx has chromatin binding; input Rho [direct assay: PMID 14613968]
- Crx has chromatin binding; input Opn1sw [direct assay: PMID 14613968]
- Crx acts causally upstream of or within positive regulation of transcription by RNA polymerase II (input Opn1sw) [direct assay: PMID 12407160, PMID 15689355]
- Crx acts causally upstream of or within positive regulation of transcription by RNA polymerase II (input Rho) [direct assay: PMID 14613968, PMID 15689355]
- Crx acts causally upstream of or within positive regulation of transcription by RNA polymerase II (input Ankrd33) [direct assay: PMID 20026326]
- Crx acts causally upstream of or within positive regulation of transcription by RNA polymerase II (input Opn1mw) [direct assay, genetic interaction: PMID 12407160, PMID 15689355]
- Crx acts causally upstream of or within positive regulation of transcription by RNA polymerase II [direct assay: PMID 16539743]
- Crx acts causally upstream of or within retina development in camera-type eye (results in development of retina) [mutant phenotype: PMID 21052544]
- Crx has protein binding; input Nr2e3 [physical interaction: PMID 15689355]
- Crx has protein binding; input Atxn7 [physical interaction: PMID 14613968]
Other statements:
- Crx (located in nucleus (part of retina)) [direct assay: PMID 15689355]
- Crx (part of transcription regulator complex) [direct assay: PMID 15689355]